MNXR158054: 3-hydroxacyl-CoA dehydrogenase (18:3 3-hydroxy-(9Z,12Z,15Z))

Reaction: 3-hydroxy-(9Z,12Z,15Z)-octadecatrienoyl-CoA (MNXM1091817) + NAD(+) (MNXM8) = 3-oxo-(9Z,12Z,15Z)-octadecatrienoyl-CoA (MNXM1091898) + NADH (MNXM10)
Not balanced or not checked.
Compounds:
- 3-hydroxy-(9Z,12Z,15Z)-octadecatrienoyl-CoA (MNXM1091817; biggM:3hod91215coa)
- NAD(+) (MNXM8; chebi:57540), C21H26N7O14P2, charge -1, SMILES NC(=O)C1=CC=C[N+]([C@@H]2O[C@H](COP(=O)([O-])OP(=O)([O-])OC[C@H]3O[C@@H](N4C=NC5=C4N=CN=C5N)[C@H](O)[C@@H]3O)[C@@H](O)[C@H]2O)=C1
- 3-oxo-(9Z,12Z,15Z)-octadecatrienoyl-CoA (MNXM1091898; biggM:3ood91215coa)
- NADH (MNXM10; chebi:57945), C21H27N7O14P2, charge -2, SMILES NC(=O)C1=CN([C@@H]2O[C@H](COP(=O)([O-])OP(=O)([O-])OC[C@H]3O[C@@H](N4C=NC5=C4N=CN=C5N)[C@H](O)[C@@H]3O)[C@@H](O)[C@H]2O)C=CC1

The same reaction in each source database:
- BiGG HADH183_3H9Z12Z15Z_m (3-hydroxacyl-CoA dehydrogenase (18:3 3-hydroxy-(9Z,12Z,15Z))): H+ + Nicotinamide adenine dinucleotide - reduced + 3-oxo-(9Z,12Z,15Z)-octadecatrienoyl-CoA = Nicotinamide adenine dinucleotide + 3-hydroxy-(9Z,12Z,15Z)-octadecatrienoyl-CoA
